# 2-dehydro-3-deoxy-6-phospho-D-galactonate D-glyceraldehyde-3-phospho-lyase (pyruvate-forming)
KEGG reaction R01064

## Equation
2-Dehydro-3-deoxy-6-phospho-D-galactonate <=> Pyruvate + D-Glyceraldehyde 3-phosphate

## Compounds
  Pyruvate (C00022, C3H4O3)
  D-Glyceraldehyde 3-phosphate (C00118, C3H7O6P)
  2-Dehydro-3-deoxy-6-phospho-D-galactonate (C01286, C6H11O9P)

## Substrate-product pairs
  Pyruvate / 2-Dehydro-3-deoxy-6-phospho-D-galactonate (RC00307)
  D-Glyceraldehyde 3-phosphate / 2-Dehydro-3-deoxy-6-phospho-D-galactonate (RC00435)

## Pathways
  Galactose metabolism (map00052)
  Metabolic pathways (map01100)

## Modules
  Galactonate degradation, De Ley-Doudoroff pathway, galactonate => glycerate-3P (M00552)
  Semi-phosphorylative Entner-Doudoroff pathway, gluconate/galactonate => glycerate-3P (M00633)

## Enzymes
  2-dehydro-3-deoxy-6-phosphogalactonate aldolase (EC 4.1.2.21)
  2-dehydro-3-deoxy-phosphogluconate/2-dehydro-3-deoxy-6-phosphogalactonate aldolase (EC 4.1.2.55)

## Orthologs
  2-dehydro-3-deoxyphosphogalactonate aldolase (dgoA, K01631): E. coli dgoA
  2-dehydro-3-deoxy-phosphogluconate/2-dehydro-3-deoxy-6-phosphogalactonate aldolase (kdpgA, K11395)
  2-dehydro-3-deoxy-phosphogluconate/2-dehydro-3-deoxy-6-phosphogalactonate aldolase (kdgA, K28887)

## Cross-references
  RHEA: 24467
